pku300 (ZFIN:ZDB-GENE-070705-222)
GO-CAM causal activity model. Organism: Danio rerio.

Annotated activities:
- ZDB-GENE-070705-222 acts causally upstream of or within endocardial cell development [PMID 23418350]
- ZDB-GENE-070705-222 acts causally upstream of or within heart morphogenesis [PMID 9007249]
- ZDB-GENE-070705-222 acts causally upstream of or within cell adhesion [PMID 22841646]
- ZDB-GENE-070705-222 acts causally upstream of or within endocardium morphogenesis [PMID 22841646]
- ZDB-GENE-070705-222 acts causally upstream of or within regulation of cell population proliferation (happens during heart valve morphogenesis) [PMID 23418350]